Class: G protein-coupled receptor

Ligands:
Endogenous: angiotensin II [AGT|Agt|Agt] (agonist, full agonist; pKd 10.2; human; PMID 2775266, 7850406)
Endogenous: angiotensin III [AGT|Agt|Agt] (agonist, full agonist; pKd 10.4; human; PMID 8242249, 2775266)
Endogenous: angiotensin-(1-7) [AGT|Agt|Agt] (agonist, selective; pIC50 6.6; human; PMID 21542804)
CGP42112 (agonist, full agonist, selective; pIC50 9.6; human; PMID 21542804)
[125I]CGP42112 (agonist, full agonist; pKd 10.6; human; PMID 2775266, 1764088)
[125I][Sar1,Ile8]Ang-II (agonist, full agonist; pKd 7.8-8.8; rat; PMID 10024318)
[p-aminoPhe6]ang II (agonist, full agonist, selective; pKd 9.1-9.4; rat; PMID 2194459)
angiotensin A [AGT] (agonist; pIC50 9.9; human; PMID 17138938)
angiotensin A [AGT] (agonist; pKi 8.6; human; PMID 21464395)
compound 21 [PMID: 22802221] (agonist; pKi 9.4; human; PMID 15537354)
compound 21 [PMID: 22802221] (agonist, full agonist; pEC50 5.6-5.8; rat; PMID 22802221)
compound 21 [PMID: 22802221] (agonist, full agonist, selective; pEC50 4.8; human; PMID 22802221)
novokinin (agonist; pKi 8.1; human; PMID 18207609)
PD123177 (antagonist, selective; pIC50 8.5-9.5; rat; PMID 2590220, 8469774, 2314387)
PD123319 (antagonist, selective; pKd 8.7-9.2; human; PMID 2402226, 1709220)
compound 1 [PMID: 28379944] (antagonist, selective; pKi 9.5; human; PMID 28379944)
compound 2 [PMID: 28379944] (antagonist, non-selective; pKi 9.5; human; PMID 28379944)
foberigan (antagonist, selective; pIC50 7.7; human)
olodanrigan (antagonist, selective; pIC50 8.5-9.3; human; PMID 24507377, 23489258, 24507378)
olodanrigan (antagonist, selective; pKd 7.4; human; PMID 35917342)
olodanrigan (antagonist; pIC50 7.5; rat; PMID 23489258)
saralasin (antagonist; pIC50 9.0; rat; PMID 2590220)

Target: AT2 receptor
Family: Angiotensin receptors
Genes: human AGTR2; mouse Agtr2; rat Agtr2